# UlaR regulon

Organism: Salmonella typhimurium LT2
Source: RegPrecise 3
Regulator type: Transcription factor
Regulation mode: repressor
Size: 8 genes in 2 operons
Method: comparative genomics reconstruction; positions are relative to the first gene's start codon

Regulated operons:
- ulaG-ulaR. Site: GGATTAATCAAAACAAATCA at -59 (score 4.3). Genes: ulaG (STM4382): Probable L-ascorbate-6-phosphate lactonase UlaG (EC 3.1.1.-) (L-ascorbate utilization protein G); ulaR (STM4381): Ascorbate utilization transcriptional regulator UlaR, DeoR family.
- ulaA-ulaB-ulaC-ulaD-ulaE-ulaF. Site: TGATTACTTTTGAAAATTAA at -80 (score 5.4). Genes: ulaA (STM4383.S): Ascorbate-specific PTS system, EIIC component; ulaB (STM4384): Ascorbate-specific PTS system, EIIB component (EC 2.7.1.69); ulaC (STM4385): Ascorbate-specific PTS system, EIIA component (EC 2.7.1.-); ulaD (STM4386): 3-keto-L-gulonate-6-phosphate decarboxylase UlaD (EC 4.1.1.85) (L-ascorbate utilization protein D); ulaE (STM4387): L-ribulose-5-phosphate 3-epimerase UlaE (EC 5.1.3.22) (L-ascorbate utilization protein E); ulaF (STM4388): L-ribulose-5-phosphate 4-epimerase UlaF (EC 5.1.3.4) (L-ascorbate utilization protein F).

Biological process: Ascorbate utilization
Effector: Ascorbate-6-phosphate
Regulator family: DeoR
Regulator locus tag: STM4381
Regulog: UlaR - Enterobacteriales
